A KEGG ortholog group

[Pathways]
  Peroxisome (map04146)

[Diseases]
  Refsum disease (H00075)

[Functional classification]
  Enzymes > 1. Oxidoreductases > 1.14  Acting on paired donors, with incorporation or reduction of molecular oxygen > 1.14.11  With 2-oxoglutarate as one donor, and incorporation of one atom of oxygen into each donor > 1.14.11.18  phytanoyl-CoA dioxygenase

This ortholog is phytanoyl-CoA hydroxylase.
KEGG ortholog K00477
Symbol: PHYH
EC: 1.14.11.18

[Genes in model organisms]
  Homo sapiens (human): PHYH
  Mus musculus (house mouse): Phyh
  Caenorhabditis elegans (nematode): phyh-1, ZK550.6
  Arabidopsis thaliana (thale cress): PAHX
  Rattus norvegicus (rat): Phyh
  Danio rerio (zebrafish): phyh
  Oryza sativa japonica (Japanese rice): OsJ_12289, OsJ_18897

[Cross-references]
  GO: 0048244

[References]
  McDonough MA et al. Structure of human phytanoyl-CoA 2-hydroxylase identifies molecular mechanisms of Refsum disease. J Biol Chem 280:41101-10 (2005) doi:10.1074/jbc.M507528200
  Araujo WL et al. Analysis of a range of catabolic mutants provides evidence that phytanoyl-coenzyme A does not act as a substrate of the electron-transfer  flavoprotein/electron-transfer flavoprotein:ubiquinone oxidoreductase complex in  Arabidopsis during dark-induced senescence. Plant Physiol 157:55-69 (2011) doi:10.1104/pp.111.182188
